STAG3L3: innate immunity interactions
Curated in InnateDB. Organism: Homo sapiens.

STAG3L3 interacts with LYL1 (physical association; STAG3L3 dna). chromatin immunoprecipitation array, lymphocyte, chronic myeloid leukemia cell line, PMID 18160048